Organism: Rattus norvegicus
Source: PhosphoSitePlus regulatory sites

Modified sites with a known effect (1):
- Y782 phosphorylation: RTACPPDyTLAMRRS | function: molecular association, regulation | process: signaling pathway regulation | protein binding: PSD-95 (induced); gephyrin (disrupted) | note: Binding to gephyrin induces inhibitory synapses and binding to PSD-95 induces excitatory synapses. | PMID 23770246

Protein: Nlgn1 (neuroligin 1)
Protein type: Membrane protein, integral
UniProt: Q62765
